Schematic metabolic model showing important pathways after proliferation of Streptococcus suis serotype 2 in porcine blood (A) and cerebrospinal fluid (CSF) (B)
Transcriptomic Analysis Reveals Selective Metabolic Adaptation of Streptococcus suis to Porcine Blood and Cerebrospinal Fluid. Anna Koczula, et al. Pathogens. 2017 Mar;6(1):7. PMC5371895, Figure 1

Schematic metabolic model showing important pathways after proliferation of Streptococcus suis serotype 2 in porcine blood (A) and cerebrospinal fluid (CSF) (B). This model is based on the genome annotation of S. suis serotype 2 strain P1/7. Important differentially expressed genes found in our study are depicted by colored boxes. Red boxes and green boxes indicate lower- and higher-expressed genes compared to growth in Todd-Hewitt broth (THB), respectively; black boxes indicate that no differential expression was observed. Metabolic pathways are highlighted in different colors and are simplified: dark green, Embden–Meyerhof–Parnas (EMP) pathway (glycolysis); blue, pentose phosphate pathway (PPP); light purple, glycogen metabolism; red, pyruvate metabolism; brown, incomplete tricarboxylic acid (TCA) cycle; orange, Leloir pathway; yellow, pyrimidine metabolism; light green, purine metabolism; pink, amino acid metabolism. For additional information on gene annotations and metabolite abbreviations used, see .

Candidate Homo sapiens genes, from OCR of the figure and alias matching: PTS, GAL, CIT
